Organism: Staphylococcus aureus (strain USA300 / TCH1516)

Member: tRNA (guanine-N(7)-)-methyltransferase, gene trmB (USA300HOU_1738), UniProt A8Z4H5, EC 2.1.1.33
  guanosine(46) in tRNA + S-adenosyl-L-methionine = N(7)-methylguanosine(46) in tRNA + S-adenosyl-L-homocysteine [RHEA:42708]
  Evidence for the pathway: by sequence model

Pathway: N(7)-methylguanine-tRNA biosynthesis (trna modification) in Staphylococcus aureus (strain USA300 / TCH1516).
